alpha-sarcoglycan
KEGG ortholog K12565
Symbol: SGCA

[Pathways]
Cytoskeleton in muscle cells (map04820)
Hypertrophic cardiomyopathy (map05410)
Arrhythmogenic right ventricular cardiomyopathy (map05412)
Dilated cardiomyopathy (map05414)
Viral myocarditis (map05416)

[Diseases]
Sarcoglycanopathies (H00565)
Limb-girdle muscular dystrophy (H00593)

[Genes in model organisms]
Homo sapiens (human): SGCA
Mus musculus (house mouse): Sgca
Caenorhabditis elegans (nematode): sgca-1
Rattus norvegicus (rat): Sgca
Danio rerio (zebrafish): sgca

[References]
McNally EM et al. Human adhalin is alternatively spliced and the gene is located on chromosome 17q21. Proc Natl Acad Sci U S A 91:9690-4 (1994) PMID:7937874
Roberds SL et al. Missense mutations in the adhalin gene linked to autosomal recessive muscular dystrophy. Cell 78:625-33 (1994) PMID:8069911
